A KEGG ortholog group

[Pathways]
* Virion - Flavivirus and Alphavirus (map03264)

[Functional classification]
* KEGG Orthology (KO) > Brite Hierarchies > Protein families: genetic information processing > Mitochondrial biogenesis
* KEGG Orthology (KO) > Brite Hierarchies > Protein families: signaling and cellular processes > Exosome
* Mitochondrial biogenesis > Mitochondrial quality control factors > Mitochondrial dynamics > Mitochondrial movement
* Exosome > Exosomal proteins > Exosomal proteins of haemopoietic cells  (B-cell, T-cell, DC-cell, reticulocyte, and mast cell)
* Exosome > Exosomal proteins > Exosomal proteins of breast cancer cells
* Exosome > Exosomal proteins > Exosomal proteins of colorectal cancer cells

The ortholog described above: prohibitin 1
KEGG ortholog K17080
Symbol: PHB1

[Genes in model organisms]
* Homo sapiens (human): PHB1
* Mus musculus (house mouse): Phb1, 1700071K01Rik
* Drosophila melanogaster (fruit fly): Phb1
* Caenorhabditis elegans (nematode): phb-1
* Saccharomyces cerevisiae (budding yeast): PHB1
* Arabidopsis thaliana (thale cress): PHB4, PHB5, PHB3
* Rattus norvegicus (rat): Phb1, Phb1l1, Phb1l2
* Danio rerio (zebrafish): phb1
* Schizosaccharomyces pombe (fission yeast): phb1
* Oryza sativa japonica (Japanese rice): 4329777, 4336070

[Cross-references]
* COG: COG0330

[References]
* Coates PJ et al. Mammalian prohibitin proteins respond to mitochondrial stress and decrease during cellular senescence. Exp Cell Res 265:262-73 (2001) doi:10.1006/excr.2001.5166
